Subunit: ACTN4
Organism: Homo sapiens

Complexes listed under this subunit:
ACTN4 x2 [PDB; PDB:2r0o]
ACTN4, VCL, TLN1 [KEGG-MEDICUS]
ACTN4, VCL, TLN2 [KEGG-MEDICUS]
ACTN4, VCL [KEGG-MEDICUS, PDB; PDB:1ydi]
SLC9A3R1-ACTN4 complex: NHERF1, ACTN4 [CORUM; PMID 26432781]
NHE3-NHERF2-ACTN4, Ca(2+) induced: ACTN4, SLC9A3, NHERF2 [CORUM; PMID 11948184]